One subsystem of iCBG21FR (BioModels MODEL2102050001), a genome-scale metabolic model of Corynebacterium glutamicum ATCC 13032: 19 reactions and 28 genes.

- 2-Oxoglutarate + 4-Aminobutanoate -> L-Glutamate + Succinic semialdehyde in the cytosol. 4-aminobutyrate transaminase (EC 2.6.1.19), encoded by lcl_NC_006958_1_prot_WP_011013682_1_467 or lcl_NC_006958_1_prot_WP_011015122_1_2318.
- 2-Oxoglutarate + L-Aspartate <-> L-Glutamate + Oxaloacetate in the cytosol. Aspartate transaminase (EC 2.6.1.1), encoded by lcl_NC_006958_1_prot_WP_003862691_1_2717 or lcl_NC_006958_1_prot_WP_006285864_1_2478 or lcl_NC_006958_1_prot_WP_011014123_1_1070.
- L-Glutamate + ATP + Ammonium -> H+ + ADP + L-Glutamine + Phosphate in the cytosol. Glutamine synthetase (EC 6.3.1.2), encoded by lcl_NC_006958_1_prot_WP_003856962_1_2117 and lcl_NC_006958_1_prot_WP_011014960_1_2105.
- ATP + L-Glutamine + H2O + L-Aspartate -> L-Glutamate + AMP + H+ + L-Asparagine + Diphosphate in the cytosol. Asparagine synthase (glutamine-hydrolysing) (EC 6.3.5.4), encoded by lcl_NC_006958_1_prot_WP_011014952_1_2088.
- H2O + L-Asparagine -> Ammonium + L-Aspartate in the cytosol. L-asparaginase (EC 3.5.1.38, 3.5.1.1, 3.5.5.4), encoded by lcl_NC_006958_1_prot_WP_003860401_1_2035.
- GTP + L-Aspartate + IMP -> Phosphate + GDP + 2 H+ + N6-(1,2-Dicarboxyethyl)-AMP in the cytosol. Adenylosuccinate synthase (EC 6.3.4.4), encoded by lcl_NC_006958_1_prot_WP_011015361_1_2640.
- ATP + L-Citrulline + L-Aspartate -> AMP + N(omega)-(L-Arginino)succinate + H+ + Diphosphate in the cytosol. Argininosuccinate synthase (EC 6.3.4.5), encoded by lcl_NC_006958_1_prot_WP_003858678_1_1361.
- N(omega)-(L-Arginino)succinate <-> Fumarate + L-Arginine in the cytosol. Argininosuccinate lyase (EC 4.3.2.1), encoded by lcl_NC_006958_1_prot_WP_011014337_1_1362.
- Carbamoyl phosphate + L-Aspartate -> N-Carbamoyl-L-aspartate + H+ + Phosphate in the cytosol. Aspartate carbamoyltransferase (EC 2.1.3.2), encoded by lcl_NC_006958_1_prot_WP_003862210_1_1567.
- L-Aspartate -> Ammonium + Fumarate in the cytosol. L-aspartase (EC 4.3.1.1), encoded by lcl_NC_006958_1_prot_WP_011014409_1_1462.
- 2 ATP + Bicarbonate + H2O + L-Glutamine -> L-Glutamate + Carbamoyl phosphate + Phosphate + 2 H+ + 2 ADP in the cytosol. Carbamoyl-phosphate synthase (glutamine-hydrolysing) (EC 6.3.5.5), encoded by lcl_NC_006958_1_prot_WP_003862217_1_1564 or lcl_NC_006958_1_prot_WP_011014478_1_1565.
- L-Glutamine + D-Fructose 6-phosphate -> L-Glutamate + D-Glucosamine 6-phosphate in the cytosol. Glutamine-fructose-6-phosphate transaminase (EC 2.6.1.16), encoded by lcl_NC_006958_1_prot_WP_011015000_1_2155.
- L-Glutamine + H2O -> L-Glutamate + Ammonium in the cytosol. Glutaminase (EC 1.4.7.1, 3.5.1.38, 6.3.4.2, 6.3.5.2, 6.3.5.5, 6.3.5.4, 3.5.1.2, 1.4.1.13, 4.3.3.6), encoded by lcl_NC_006958_1_prot_WP_003860838_1_2359.
- 5-Phospho-alpha-D-ribose 1-diphosphate + L-Glutamine + H2O -> L-Glutamate + 5-Phospho-beta-D-ribosylamine + Diphosphate in the cytosol. Glutamine phosphoribosyldiphosphate amidotransferase (EC 2.4.2.14), encoded by lcl_NC_006958_1_prot_WP_011014877_1_1989 or lcl_NC_006958_1_prot_WP_011265975_1_2464.
- 2-Oxoglutarate + L-Glutamine + H+ + NADPH -> 2 L-Glutamate + NADP+ in the cytosol. Glutamate synthase (NADPH) (EC 1.4.1.13), encoded by lcl_NC_006958_1_prot_WP_011013686_1_471 or (lcl_NC_006958_1_prot_WP_011013453_1_183 and lcl_NC_006958_1_prot_WP_011013454_1_184).
- ATP + N2-Formyl-N1-(5-phospho-D-ribosyl)glycinamide + L-Glutamine + H2O -> L-Glutamate + H+ + Phosphate + 2-(Formamido)-N1-(5-phospho-D-ribosyl)acetamidine + ADP in the cytosol. Phosphoribosylformylglycinamidine synthase (EC 6.3.5.3), encoded by lcl_NC_006958_1_prot_WP_003863118_1_2469 and lcl_NC_006958_1_prot_WP_011015233_1_2468.
- NAD+ + Succinic semialdehyde + H2O -> NADH + 2 H+ + Succinate in the cytosol. Succinate-semialdehyde dehydrogenase (NAD) (EC 1.2.1.16, 1.2.1.24), encoded by lcl_NC_006958_1_prot_WP_011013348_1_51 or lcl_NC_006958_1_prot_WP_011015326_1_2588.
- H2O + NADP+ + Succinic semialdehyde -> Succinate + 2 H+ + NADPH in the cytosol. Succinate-semialdehyde dehydrogenase (NADP) (EC 1.2.1.79, 1.2.1.16), encoded by lcl_NC_006958_1_prot_WP_011013348_1_51 or lcl_NC_006958_1_prot_WP_011013720_1_527 or lcl_NC_006958_1_prot_WP_011015326_1_2588.
- H+ + Succinyl-CoA + NADPH <-> CoA + NADP+ + Succinic semialdehyde in the cytosol. Succinyl-coA reductase (NADPH) (EC 1.2.1.76), encoded by lcl_NC_006958_1_prot_WP_011013348_1_51.

Subsystem: G cgb00250